TOMM20: innate immunity interactions
Curated in InnateDB. Organism: Homo sapiens.

TOMM20 interacts with Shc1 (physical association). pull down, fibroblast, embryonic fibroblast cell line, PMID 17081113